EC 2.4.2.B15: protein-lysine deacylase (NAD+) (BRENDA)
Reaction: NAD+ + [protein]-N6-acyl-L-lysine = nicotinamide + [protein]-L-lysine + 2'-O-acyl-ADP-ribose
Class: Transferases > Glycosyltransferases > Pentosyltransferases
Synonyms: SIRT1, SIRT2, SIRT3, sirtuin 1, sirtuin 3, sirtuin-2 deacetylase